CYP26 inhibition leading to disturbed dorsal lateral hinge point bending which causes neural tube closure defects
Adverse outcome pathway 434, AOP-Wiki. Short name: CYP26 inhibition leads to neural tube closure defects

Abstract:
ATRA gradients play critical roles in early embryonic cell differentiation, and are regulated in time and space throughout embryo development. In the neural tube ATRA as a differentiation inducer counteracts the activity of fibroblast growth factor (FGF) which stimulates cell proliferation. Opposite gradients of ATRA and FGF direct development along the rostro-caudal axis of the vertebrate embryo. It is the local balance between ATRA-producing retinol dehydrogenase families and ATRA-metabolizing cytochrome P450 family 26 (CYP26) enzyme families that determines local ATRA concentrations. This interaction is controlled in the somites through direct transcriptional repression of FGF by ATRA and FGF-induced expression of zinc finger proteins 1 and 3 (ZIC1 and ZIC3 respectively), which induce the expression of CYP26 enzymes (Heusinkveld et al. 2021).
Inhibition of CYP26 causes the local ATRA concentrations to rise, which reduces local FGF levels due to an increase in transcriptional repression of FGF by ATRA and causes a reduced expression of ZIC1 and ZIC3. The reduced amount of ZIC proteins result in a lower amount of noggin (NOG) in the neuroectoderm. Noggin (NOG) inhibits BMP binding to its receptor, which crucial for proper hinge formation In the DLHP (Heusinkveld et al. 2021).
In chick embryos was demonstrated that intermediate amounts of BMP signaling in the neural plate is required for proper hinge point size and location. Complete loss of BMP caused ectopic and exaggerated DLHPs to form. In contrast, an increase in BMP signaling results in protein recruitment that serve to stabilize junctional proteins, which represses apical constriction and prevents bending of the DLHPs (Eom et al. 2011, 2012, 2013). Absence of DLHPs caused by loss of NOG results in severe failure in closure of the neural tube, which was demonstrated in mice (Stottman et al. 2006).

No key events are listed yet.

Background:
Neural tube closure is a fundamental process in vertebrate brain and spinal cord development, in which the neural plate folds up along most of its length to form a tube. Folding of the neural plate occurs at specific locations through asymmetric changes in the shapes of cells such that their apical sides contract, generating hinge points of tissue bending. The initial bending of the neural plate is mediated by the medial hinge point cells (MHP), which are anchored to the notochord beneath them and form a hinge that establishes the neural groove at the dorsal midline. Shortly thereafter, the cells at the dorsolateral hinge points (DLHPs) undergo apical constriction, causing wedge-shaped cells that bend the neural folds, bringing them in contact with each other. The neural and surface ectoderm cells from one side fuse with their counterparts from the other side, which closes the neural tube.

References:
Harm Heusinkveld et al. “An ontology for developmental processes and toxicities of neural tube closure”. In: Reproductive Toxicology 99 (Jan. 2021), pp. 160–167. doi: 10.1016/j.reprotox.2020.09.002.